Type: protein
Organism: Homo sapiens

Targets:
[this protein] is a component of U1 snRNP complex (complex). PMID 30765414
[this protein] is a component of U2 snRNP complex (complex). PMID 30765414
[this protein] is a component of U4/U6.U5 snRNP complex (complex). PMID 30765414

Regulator: SNRPD3
Identifier: P62318
Protein name: Small nuclear ribonucleoprotein Sm D3